A lipid-related gene of Caenorhabditis elegans (LIPID MAPS Proteome Database).

GO function: cholesterol binding (ISS); endopeptidase activity (ISS); receptor binding (ISS)
GO process: cell communication (IEA); intein-mediated protein splicing (IEA); multicellular organismal development (IEA)
GO component: extracellular region (ISS)
Domains: Ground-like_dom; Hedgehog protein; Hedgehog protein, Hint domain; Hedgehog/Intein (Hint) domain; Hint domain C-terminal; Hint domain N-terminal; Intein splice site

Together, these records describe grd-2, Protein GRD-2 (Caenorhabditis elegans).